Emerging agents that target signaling pathways to eradicate colorectal cancer stem cells
Emerging agents that target signaling pathways to eradicate colorectal cancer stem cells. Valdenizia R. Silva, et al. Cancer Commun (Lond). 2021 Dec;41(12):1275-1313. PMC8696218, F7

The PI3K/Akt/mTOR signaling pathway. In the pathway cascade, after growth factors bind to their RTKs, the PI3K signaling pathway is activated, converting PIP2 into PIP3 until Akt activation is reached. This process is downregulated by PTEN. Akt, in turn, stimulates mTOR to phosphorylate target proteins to modulate gene expression. Abbreviations: EGFR, epidermal growth factor receptor; ERBB2, erb‐b2 receptor tyrosine kinase 2; GSK‐3β, glycogen synthase kinase‐3 beta; IGF‐1R, insulin‐like growth factor 1 receptor; mTOR, mechanistic target of rapamycin; MYC, MYC proto‐oncogene, bHLH transcription factor; PI3K, phosphatidyl‐inositol‐3‐kinase; PIP2, phosphatidylinositol 4,5‐bisphosphate; PIP3, phosphatidylinositol (3,4,5)‐trisphosphate; PTEN, phosphatase and tensin homolog; RTKs, receptor tyrosine kinases; S6K1, ribosomal protein S6 kinase 1; SOX2, SRY‐box transcription factor 2

Automatic matches of the figure's words to Homo sapiens gene names (unchecked): EGFR, IGF1R, ERBB2, MTOR, SOX2, MYC
Automatic matches of the figure's words to Mus musculus gene names (unchecked): Egfr, Erbb2, Mtor, Sox2, Myc
